MNXR187533: reaction in the MetaNetX namespace

Reaction: D-mannose (MNXM1364107) + Flavin (MNXM729101) + H2O (WATER) = 1,5-anhydro-D-mannitol (MNXM3777) + Reduced flavin (MNXM728242) + O2 (MNXM735438)
Not balanced or not checked.
Compounds:
- D-mannose (MNXM1364107; chebi:4208), C6H12O6, charge 0, SMILES OC[C@H]1OC(O)[C@@H](O)[C@@H](O)[C@@H]1O
- Flavin (MNXM729101; seedM:cpd11630), C12H9N4O2*, charge 0, SMILES [*]N1C2=CC(C)=C(C)C=C2N=C2C(=O)NC(=O)N=C21
- H2O (WATER; mnx:WATER), H2O, charge 0, SMILES [H]O[H]
- 1,5-anhydro-D-mannitol (MNXM3777; chebi:49182), C6H12O5, charge 0, SMILES OC[C@H]1OC[C@@H](O)[C@@H](O)[C@@H]1O
- Reduced flavin (MNXM728242; seedM:cpd21035), C12H11N4O2*, charge 0, SMILES [*]N1C2=CC(C)=C(C)C=C2NC2C(=O)NC(=O)N=C21
- O2 (MNXM735438; chebi:15379), O2, charge 0, SMILES O=O

The same reaction in each source database:
- ModelSEED rxn47594: O2 + 1,5-Anhydro-D-mannitol + Reduced flavin = H2O + H+ + D-Mannose + Flavin
